Hepatic CYP7A1, increased leads to Intrahepatic bile acid burden, increased
Key event relationship 3785, AOP-Wiki
Upstream event: Hepatic CYP7A1, increased
Downstream event: Intrahepatic bile acid burden, increased

Part of:
- Intestinal FXR inhibition leading to steatohepatitis via gut‑liver axis dysregulation (AOP 642)